Probable mechanisms of the effects produced by lncRNAs on TBI.Notes: There are several lncRNAs that have been reported to play different roles in the process of TBI
The role of long noncoding RNA in traumatic brain injury. Zhenxing Li, et al. Neuropsychiatr Dis Treat. 2019;15:1671-1677. PMC6605043, F1

The probable mechanisms of the effects produced by lncRNAs on TBI.Notes: There are several lncRNAs that have been reported to play different roles in the process of TBI. Knocking down GAS5 would alleviate RGCs oxidative stress injury by upregulating miR-124. GAS5 could also inhibit microglia M2 polarization by suppressing transcription of TRF4. lincRNA-p21 may promote microglial activation through a p53-dependent transcriptional pathway. In addition to neuroinflammation, lncRNA MALAT1 is also related to neurodegeneration and astrocyte apoptosis via CREB signaling pathway and alternative splicing of PKC δII respectively. Astrocyte apoptosis are associated with NEAT1 and Gm4419 in which Gm4419 could play the role of sponge for miR-466l which could target TNF-α. H19 is considered to alleviate hypoxia-induced injury by downregulated miR-28 expression. SNHG1 protected secondary cerebral ischemia and hypoxia via sponging miR-338.Abbreviations: lncRNA, long noncoding RNA; TBI, traumatic brain injury; GAS5, growth arrest-specific 5; RGC, retinal ganglion cells; MALAT1, metastasis-associated lung adenocarcinoma transcript 1; CREB, cAMP response element-binding protein; NEAT1, nuclear enriched abundant transcript 1; TNF-α, tumor necrosis factor-alpha; SNHG1, small nucleolar RNA host gene 1.

Automatic matches of the figure's words to Homo sapiens gene names (unchecked): GAS5, MALAT1, NEAT1, MIR4661, H19, SNHG1
Automatic matches of the figure's words to Mus musculus gene names (unchecked): Gas5, Malat1, Neat1, Gm4419, H19, Snhg1
